superpathway of mycolate biosynthesis (part 3 of 3)

Organisms with evidence: Homo sapiens, Arabidopsis thaliana, Streptomyces venezuelae ATCC 10712, Saccharomyces cerevisiae, Mycobacterium tuberculosis H37Rv, Escherichia coli str. K-12 substr. MG1655, Brassica napus
Source: MetaCyc
The source copy stores no step order; order and directions below are inferred from shared metabolites.

Reactions in order (part 3 of 3):
165. a 3-oxo-C86-cis-keto-mycolate-[pks13] + a reduced unknown electron carrier => a C86-cis-keto-mycolate-[pks13] + an oxidized unknown electron carrier (EC 1.1.-.-; RXN1G-1529)
   enzyme: 3-oxo-C86-cis-keto-mycolate-[pks13] reductase [Mycobacterium tuberculosis], encoded by Rv2509 (O01672)
166. a C86-cis-keto-mycolate-[pks13] + D-mannopyranosyl-1-phosphoheptaprenol => 6-O-cis-keto-mycolyl-β-D-mannopyranosyl-1-phosphoheptaprenol + polyketide synthase PKS13 (RXN1G-291)
   enzyme: C86-cis-keto-mycolate-[pks13-c-ppb] mycolyltransferase, gene not recorded (protein Rv3802c lipase/thioesterase)
   enzyme: C86-cis-keto-mycolate O-mycolyltransferase [Mycobacterium tuberculosis], encoded by Rv3802c
   follows step 156, 219, 157, 158, 159
167. S-adenosyl-L-methionine + a cis,cis-delta19-37-C56:2-[acp] + H2O => a cis-delta19-37-hydroxy-38-methyl-C57:1-[acp] + S-adenosyl-L-homocysteine + H+ (EC 2.1.1.-; RXN1G-2527)
   enzyme: cis-delta19-37-hydroxy-38-methyl-C57:1-[acp] synthase, gene not recorded (protein methoxymycolic acid synthase 4)
   enzyme: cis,cis-Δ19-37-C56:2-[acp] methyltransferase-hydroxylase [Mycobacterium tuberculosis], encoded by mmaA4
   follows step 122
168. S-adenosyl-L-methionine + a cis-delta19-37-hydroxy-38-methyl-C57:1-[acp] => a trans-delta18-37-hydroxy-20,38-dimethyl-C58:1-[acp] + S-adenosyl-L-homocysteine + H+ (EC 2.1.1.-; RXN1G-3232)
   enzyme: trans-delta18-37-hydroxy-38-methyl-C58:1-[acp] synthase, gene not recorded (protein methoxy mycolic acid synthase 1)
   enzyme: cis-Δ19-37-hydroxy-38-methyl-C57:1-[acp] methylase/isomerase [Mycobacterium tuberculosis], encoded by mmaA1
169. S-adenosyl-L-methionine + a trans-delta18-37-hydroxy-20,38-dimethyl-C58:1-[acp] => a trans-delta18-37-methoxy-20,38-dimethyl-C58:1-[acp] + S-adenosyl-L-homocysteine + H+ (EC 2.1.1.-; RXN-15342)
   enzyme: trans-methoxy-C60-meroacyl-[acp] synthase, gene not recorded (protein methoxy mycolic acid synthase 3)
   enzyme: trans-methoxy-C60-meroacyl-[acp] synthase [Mycobacterium tuberculosis], encoded by mmaA3
170. S-adenosyl-L-methionine + a trans-delta18-37-methoxy-20,38-dimethyl-C58:1-[acp] => a trans-methoxy-C60-meroacyl-[acp] + S-adenosyl-L-homocysteine + H+ (EC 2.1.1.-; RXN1G-3256)
   enzyme: trans-methoxy-C60-meroacyl-[acp] synthetase [Mycobacterium tuberculosis], encoded by cmaA2 (Rv0503c)
171. a trans-methoxy-C60-meroacyl-[acp] + ATP + H2O => a trans-methoxy-C60-meroacyl-adenylate + diphosphate + a soluble [acyl-carrier protein] (EC 6.2.1.-; RXN1G-4141)
   enzyme: trans-methoxy-C60-meroacyl-[acp] synthetase [Mycobacterium tuberculosis], encoded by fadD32 (Rv3801c)
172. a trans-methoxy-C60-meroacyl-adenylate + 2-carboxy-cerotoyl-CoA + polyketide synthase PKS13 => a 3-oxo-C86-trans-methoxy-mycolate-[pks13] + CO2 + coenzyme A + AMP (EC 2.3.1.-; RXN1G-295)
   enzyme: trans-methoxy-meroacyl-AMP:2-carboxyl-cerotoyl-CoA 4'-phosphopentetheinyl transferase, gene not recorded
   follows step 153, 212, 218, 174, 166, 160
173. a 3-oxo-C86-trans-methoxy-mycolate-[pks13] + a reduced unknown electron carrier => a C86-trans-methoxy-mycolate-[pks13] + an oxidized unknown electron carrier (EC 1.1.-.-; RXN1G-1528)
   enzyme: 3-oxo-C86-trans-methoxy-mycolate-[pks13] reductase [Mycobacterium tuberculosis], encoded by Rv2509 (O01672)
174. a C86-trans-methoxy-mycolate-[pks13] + D-mannopyranosyl-1-phosphoheptaprenol => 6-O-trans-methoxy-mycolyl-β-D-mannopyranosyl-1-phosphoheptaprenol + polyketide synthase PKS13 (RXN1G-290)
   enzyme: C86-trans-methoxy-mycolate-[pks13-c-ppb] mycolyltransferase, gene not recorded (protein Rv3802c lipase/thioesterase)
   enzyme: C87-trans-mycolate O-mycolyltransferase [Mycobacterium tuberculosis], encoded by Rv3802c
   follows step 156, 219, 157, 158, 159
175. a trans-delta2-cis-delta15-C34:2-[acp] => a cis,cis-delta3,15-C34:2-[acp] (EC 5.3.3.14; RXN1G-674)
   enzyme: trans-delta2-cis-delta15-C34:2-[acp] isomerase, gene not recorded (protein 2-trans-enoyl-ACP isomerase)
   enzyme: trans-delta2-cis-delta15-C34:2-[acyl-carrier protein] isomerase [Mycobacterium tuberculosis], encoded by echA11, echA10
   follows step 77
176. a cis,cis-delta3,15-C34:2-[acp] + a malonyl-[acp] + H+ => a cis,cis-delta5,17-3-oxo-C36:2-[acp] + a soluble [acyl-carrier protein] + CO2 (EC 2.3.1.294; RXN1G-202)
   enzyme: cis,cis-delta5,17-3-oxo-C36:2-[acyl-carrier protein] synthase [Mycobacterium tuberculosis], encoded by kasB (Rv2246)
177. a cis,cis-delta5,17-3-oxo-C36:2-[acp] + NADPH + H+ => a cis,cis-delta5,17-3-hydroxyC36:2[acp] + NADP+ (EC 1.1.1.M9; RXN1G-408)
   enzyme: cis,cis-delta5,17-3-oxo-C36:2-[acp] reductase [Mycobacterium tuberculosis], encoded by fabG1 (MT1530)
178. a cis,cis-delta5,17-3-hydroxyC36:2[acp] => a trans-delta2-cis,cis-5,17-C36:3-[acp] + H2O (EC 4.2.1.M1; RXN1G-464)
   enzyme: cis,cis-delta5,17-3-hydroxyC36:2-[acyl-carrier protein] dehydratase [Mycobacterium tuberculosis], encoded by hadA (Rv0635) + hadB (P96927)
179. a trans-delta2-cis,cis-5,17-C36:3-[acp] + NADH + H+ => a cis,cis-delta5,17-C36:2-[acp] + NAD+ (EC 1.3.1.118; RXN1G-193)
   enzyme: trans-delta2-cis,cis-5,17-C36:2-[acp]:NADH+ oxidoreductase [Mycobacterium tuberculosis], encoded by inhA (Rv1484)
180. a cis,cis-delta5,17-C36:2-[acp] + a malonyl-[acp] + H+ => a cis,cis-delta7,19-3-oxo-C38:2-[acp] + a soluble [acyl-carrier protein] + CO2 (EC 2.3.1.294; RXN1G-89)
   enzyme: cis,cis-delta7,19-3-oxo-C38:2-[acyl-carrier protein] synthase [Mycobacterium tuberculosis], encoded by kasB (Rv2246)
181. a cis,cis-delta7,19-3-oxo-C38:2-[acp] + NADPH + H+ => a cis,cis-delta7,19-3-hydroxyC38:2-[acp] + NADP+ (EC 1.1.1.M9; RXN1G-262)
   enzyme: cis,cis-delta7,19-3-oxo-C38:2-[acp] reductase [Mycobacterium tuberculosis], encoded by fabG1 (MT1530)
182. a cis,cis-delta7,19-3-hydroxyC38:2-[acp] => a trans-delta2-cis-cis-delta7-19-C38:3-[acp] + H2O (EC 4.2.1.M1; RXN1G-308)
   enzyme: cis,cis-delta7,19-3-hydroxyC38:2-[acyl-carrier protein] dehydratase [Mycobacterium tuberculosis], encoded by hadA (Rv0635) + hadB (P96927)
183. a trans-delta2-cis-cis-delta7-19-C38:3-[acp] + NADH + H+ => a cis,cis-delta7,19-C38:2-[acp] + NAD+ (EC 1.3.1.118; RXN1G-339)
   enzyme: trans-delta2-cis,cis-delta7-19-C38:3-[acp]:NADH+ oxidoreductase [Mycobacterium tuberculosis], encoded by inhA (Rv1484)
184. a cis,cis-delta7,19-C38:2-[acp] + a malonyl-[acp] + H+ => a cis,cis-delta9,21-3-oxo-C40:2-[acp] + a soluble [acyl-carrier protein] + CO2 (EC 2.3.1.294; RXN1G-172)
   enzyme: cis,cis-delta9,21-3-oxo-C40:2-[acyl-carrier protein] synthase [Mycobacterium tuberculosis], encoded by kasB (Rv2246)
185. a cis,cis-delta9,21-3-oxo-C40:2-[acp] + NADPH + H+ => a cis,cis-delta9,21-3-hydroxyC40:2-[acp] + NADP+ (EC 1.1.1.M9; RXN1G-252)
   enzyme: cis,cis-delta9,21-3-oxo-C40:2-[acp] reductase [Mycobacterium tuberculosis], encoded by fabG1 (MT1530)
186. a cis,cis-delta9,21-3-hydroxyC40:2-[acp] => a trans-delta2-cis,cis-9,21-C40:3-[acp] + H2O (EC 4.2.1.M1; RXN1G-309)
   enzyme: cis,cis-delta9,21-3-hydroxyC40:2-[acyl-carrier protein] dehydratase [Mycobacterium tuberculosis], encoded by hadA (Rv0635) + hadB (P96927)
187. a trans-delta2-cis,cis-9,21-C40:3-[acp] + NADH + H+ => a cis,cis-delta9,21-C40:2-[acp] + NAD+ (EC 1.3.1.118; RXN1G-509)
   enzyme: trans-delta2-cis,cis-delta9,21-C40:3-[acp]:NADH+ oxidoreductase [Mycobacterium tuberculosis], encoded by inhA (Rv1484)
188. a cis,cis-delta9,21-C40:2-[acp] + a malonyl-[acp] + H+ => a cis,cis-delta11,23-3-oxo-C42:2-[acp] + a soluble [acyl-carrier protein] + CO2 (EC 2.3.1.294; RXN1G-580)
   enzyme: cis,cis-delta11,23-3-oxo-C42:2-[acyl-carrier protein] synthase [Mycobacterium tuberculosis], encoded by kasB (Rv2246)
189. a cis,cis-delta11,23-3-oxo-C42:2-[acp] + NADPH + H+ => a cis,cis-delta11,23-3-hydroxyC42:2-[acp] + NADP+ (EC 1.1.1.M9; RXN1G-637)
   enzyme: cis,cis-delta11,23-3-oxo-C42:2-[acp] reductase [Mycobacterium tuberculosis], encoded by fabG1 (MT1530)
190. a cis,cis-delta11,23-3-hydroxyC42:2-[acp] => a trans-delta2-cis,cis-delta11,23-C42:3-[acp] + H2O (EC 4.2.1.M1; RXN1G-127)
   enzyme: cis,cis-delta11,23-3-hydroxyC42:2-[acyl-carrier protein] dehydratase [Mycobacterium tuberculosis], encoded by hadA (Rv0635) + hadB (P96927)
191. a trans-delta2-cis,cis-delta11,23-C42:3-[acp] + NADH + H+ => a cis,cis-delta11,23-C42:2-[acp] + NAD+ (EC 1.3.1.118; RXN1G-196)
   enzyme: trans-delta2-cis,cis-delta11,23-C42:3-[acp]:NADH+ oxidoreductase [Mycobacterium tuberculosis], encoded by inhA (Rv1484)
192. a cis,cis-delta11,23-C42:2-[acp] + a malonyl-[acp] + H+ => a cis,cis-delta13,25-3-oxo-C44:2-[acp] + a soluble [acyl-carrier protein] + CO2 (EC 2.3.1.294; RXN1G-32)
   enzyme: cis,cis-delta13,25-3-oxo-C44:2-[acyl-carrier protein] synthase [Mycobacterium tuberculosis], encoded by kasB (Rv2246)
193. a cis,cis-delta13,25-3-oxo-C44:2-[acp] + NADPH + H+ => a cis,cis-delta13,25-3-hydroxyC44:2-[acp] + NADP+ (EC 1.1.1.M9; RXN1G-203)
   enzyme: cis,cis-delta13,25-3-oxo-C44:2-[acp] reductase [Mycobacterium tuberculosis], encoded by fabG1 (MT1530)
194. a cis,cis-delta13,25-3-hydroxyC44:2-[acp] => a trans-delta2-cis,cis-delta13,25-C44:3-[acp] + H2O (EC 4.2.1.M1; RXN1G-294)
   enzyme: 3-cis,cis-delta13,25-3-hydroxyC44:2-[acyl-carrier protein] dehydratase [Mycobacterium tuberculosis], encoded by hadA (Rv0635) + hadB (P96927)
195. a trans-delta2-cis,cis-delta13,25-C44:3-[acp] + NADH + H+ => a cis,cis-delta13,25-C44:2-[acp] + NAD+ (EC 1.3.1.118; RXN1G-337)
   enzyme: trans-delta2-cis,cis-delta13,25-C44:3-[acp]:NADH+ oxidoreductase [Mycobacterium tuberculosis], encoded by inhA (Rv1484)
196. a cis,cis-delta13,25-C44:2-[acp] + a malonyl-[acp] + H+ => a cis,cis-delta15,27-3-oxo-C46:2-[acp] + a soluble [acyl-carrier protein] + CO2 (EC 2.3.1.294; RXN1G-424)
   enzyme: cis,cis-delta15,27-3-oxo-C46:2-[acyl-carrier protein] synthase [Mycobacterium tuberculosis], encoded by kasB (Rv2246)
197. a cis,cis-delta15,27-3-oxo-C46:2-[acp] + NADPH + H+ => a cis,cis-delta15,27-3-hydroxyC46:2-[acp] + NADP+ (EC 1.1.1.M9; RXN1G-481)
   enzyme: cis,cis-delta15,27-3-oxo-C46:2-[acp] reductase [Mycobacterium tuberculosis], encoded by fabG1 (MT1530)
198. a cis,cis-delta15,27-3-hydroxyC46:2-[acp] => a trans-delta2-cis,cis-delta15,27-C46:3-[acp] + H2O (EC 4.2.1.M2; RXN1G-554)
   enzyme: 3-cis,cis-delta15,27-3-hydroxyC46:2-[acyl-carrier protein] dehydratase [Mycobacterium tuberculosis], encoded by hadB (P96927) + hadC (Rv0637)
199. a trans-delta2-cis,cis-delta15,27-C46:3-[acp] + NADH + H+ => a cis,cis-delta15,27-C46:2-[acp] + NAD+ (EC 1.3.1.118; RXN1G-607)
   enzyme: trans-delta2-cis,cis-delta15,27-C46:3-[acp]:NADH+ oxidoreductase [Mycobacterium tuberculosis], encoded by inhA (Rv1484)
200. a cis,cis-delta15,27-C46:2-[acp] + a malonyl-[acp] + H+ => a cis,cis-delta17,29-3-oxo-C48:2-[acp] + a soluble [acyl-carrier protein] + CO2 (EC 2.3.1.294; RXN1G-660)
   enzyme: cis,cis-delta17,29-3-oxo-C48:2-[acyl-carrier protein] synthase [Mycobacterium tuberculosis], encoded by kasB (Rv2246)
201. a cis,cis-delta17,29-3-oxo-C48:2-[acp] + NADPH + H+ => a cis,cis-delta17,29-3-hydroxyC48:2-[acp] + NADP+ (EC 1.1.1.M9; RXN1G-717)
   enzyme: cis,cis-delta17,29-3-oxo-C48:2-[acp] reductase [Mycobacterium tuberculosis], encoded by fabG1 (MT1530)
202. a cis,cis-delta17,29-3-hydroxyC48:2-[acp] => a trans-delta2-cis,cis-delta17,29-C48:3-[acp] + H2O (EC 4.2.1.M2; RXN1G-760)
   enzyme: 3-cis,cis-delta17,29-3-hydroxyC48:2-[acyl-carrier protein] dehydratase [Mycobacterium tuberculosis], encoded by hadB (P96927) + hadC (Rv0637)
203. a trans-delta2-cis,cis-delta17,29-C48:3-[acp] + NADH + H+ => a cis,cis-delta17,29-C48:2-[acp] + NAD+ (EC 1.3.1.118; RXN1G-820)
   enzyme: trans-delta2-cis,cis-delta17,29-C48:3-[acp]:NADH+ oxidoreductase [Mycobacterium tuberculosis], encoded by inhA (Rv1484)
204. a cis,cis-delta17,29-C48:2-[acp] + a malonyl-[acp] + H+ => a cis,cis-delta19,31-3-oxo-C50:2-[acp] + a soluble [acyl-carrier protein] + CO2 (EC 2.3.1.294; RXN1G-883)
   enzyme: cis,cis-delta19,31-3-oxo-C50:2-[acyl-carrier protein] synthase [Mycobacterium tuberculosis], encoded by kasB (Rv2246)
205. a cis,cis-delta19,31-3-oxo-C50:2-[acp] + NADPH + H+ => a cis,cis-delta19,31-3-hydroxyC50:2-[acp] + NADP+ (EC 1.1.1.M9; RXN1G-951)
   enzyme: cis,cis-delta19,31-3-oxo-C50:2-[acp] reductase [Mycobacterium tuberculosis], encoded by fabG1 (MT1530)
206. a cis,cis-delta19,31-3-hydroxyC50:2-[acp] => a trans-delta2-cis,cis-delta19,31-C50:3-[acp] + H2O (EC 4.2.1.M2; RXN1G-1004)
   enzyme: 3-cis,cis-delta19,31-3-hydroxyC50:2-[acyl-carrier protein] dehydratase [Mycobacterium tuberculosis], encoded by hadB (P96927) + hadC (Rv0637)
207. a trans-delta2-cis,cis-delta19,31-C50:3-[acp] + NADH + H+ => a cis,cis-delta19,31-C50:2-[acp] + NAD+ (EC 1.3.1.118; RXN1G-1057)
   enzyme: trans-delta2-cis,cis-delta19,31-C50:3-[acp]:NADH+ oxidoreductase [Mycobacterium tuberculosis], encoded by inhA (Rv1484)
208. 2 S-adenosyl-L-methionine + a cis,cis-delta19,31-C50:2-[acp] => a C52-α-meroacyl-[acp] + 2 S-adenosyl-L-homocysteine + 2 H+ (EC 2.1.1.-; RXN1G-45)
   enzyme: cyclopropane synthase, gene not recorded
   enzyme: C52-α-meroacyl-[acp] synthase [Mycobacterium tuberculosis], encoded by mmaA2 (Rv0644c)
   enzyme: cis,cis-Δ19,31-C50:2-[acp] reductase [Mycobacterium tuberculosis], encoded by pcaA
209. a C52-α-meroacyl-[acp] + ATP + H2O => a C52-α-meroacyl-adenylate + diphosphate + a soluble [acyl-carrier protein] (EC 6.2.1.-; RXN1G-3993)
   enzyme: C52-α-meroacyl-[acp] synthetase [Mycobacterium tuberculosis], encoded by fadD32 (Rv3801c)
210. a C52-α-meroacyl-adenylate + 2-carboxy-cerotoyl-CoA + polyketide synthase PKS13 => a 3-oxo-C78-α-mycolate-[pks13] + AMP + coenzyme A + CO2 (EC 2.3.1.-; RXN1G-181)
   enzyme: α-meroacyl-AMP:2-carboxyl-cerotoyl-CoA 4'-phosphopentetheinyl transferase, gene not recorded
   follows step 153, 212, 218, 174, 166, 160
211. a 3-oxo-C78-α-mycolate-[pks13] + a reduced unknown electron carrier => a C78-α-mycolate-[pks13] + an oxidized unknown electron carrier (EC 1.1.-.-; RXN1G-1486)
   enzyme: 3-oxo-C78-α-mycolate-[pks13] reductase [Mycobacterium tuberculosis], encoded by Rv2509 (O01672)
212. a C78-α-mycolate-[pks13] + D-mannopyranosyl-1-phosphoheptaprenol => 6-O-mycolyl-β-D-mannopyranosyl-1-phosphoheptaprenol + polyketide synthase PKS13 (RXN1G-288)
   enzyme: C78-α-mycolate-[pks13-c-ppb] mycolyltransferase, gene not recorded (protein Rv3802c lipase/thioesterase)
   enzyme: C78-α-mycolate-O-mycolyltransferase [Mycobacterium tuberculosis], encoded by Rv3802c
   follows step 156, 219, 157, 158, 159
213. S-adenosyl-L-methionine + a cis-delta19-37-hydroxy-38-methyl-C57:1-[acp] => a cis-delta19-37-methoxy-38-methyl-C57:1-[acp] + S-adenosyl-L-homocysteine + H+ (EC 2.1.1.-; RXN-15340)
   enzyme: cis-methoxy-C59-meroacyl-[acp] synthase, gene not recorded (protein methoxy mycolic acid synthase 3)
   enzyme: cis-methoxy-C59-meroacyl-[acp] synthase [Mycobacterium tuberculosis], encoded by mmaA3
   follows step 167
214. S-adenosyl-L-methionine + a cis-delta19-37-methoxy-38-methyl-C57:1-[acp] => a cis-methoxy-C59-meroacyl-[acp] + S-adenosyl-L-homocysteine + H+ (EC 2.1.1.79; RXN1G-2544)
   enzyme: cis-methoxy-C59-meroacyl-[acp] synthase [Mycobacterium tuberculosis], encoded by mmaA2 (Rv0644c)
215. a cis-methoxy-C59-meroacyl-[acp] + ATP + H2O => a cis-methoxy-C59-meroacyl-adenylate + diphosphate + a soluble [acyl-carrier protein] (EC 6.2.1.-; RXN1G-4140)
   enzyme: cis-methoxy-C59-meroacyl-[acp] synthetase [Mycobacterium tuberculosis], encoded by fadD32 (Rv3801c)
216. a cis-methoxy-C59-meroacyl-adenylate + 2-carboxy-cerotoyl-CoA + polyketide synthase PKS13 => a 3-oxo-C85-cis-methoxy-mycolate-[pks13] + coenzyme A + AMP + CO2 (EC 2.3.1.-; RXN1G-98)
   enzyme: cis-methoxy-meroacyl-AMP:2-carboxyl-cerotoyl-CoA 4'-phosphopentetheinyl transferase, gene not recorded
   follows step 153, 212, 218, 174, 166, 160
217. a 3-oxo-C85-cis-methoxy-mycolate-[pks13] + a reduced unknown electron carrier => a C85-cis-methoxy-mycolate-[pks13] + an oxidized unknown electron carrier (EC 1.1.-.-; RXN1G-1527)
   enzyme: 3-oxo-C85-cis-methoxy-mycolate-[pks13] reductase [Mycobacterium tuberculosis], encoded by Rv2509 (O01672)
218. a C85-cis-methoxy-mycolate-[pks13] + D-mannopyranosyl-1-phosphoheptaprenol => 6-O-cis-methoxy-mycolyl-β-D-mannopyranosyl-1-phosphoheptaprenol + polyketide synthase PKS13 (RXN1G-289)
   enzyme: C85-cis-methoxy-mycolate-[pks13-c-ppb] mycolyltransferase, gene not recorded (protein Rv3802c lipase/thioesterase)
   enzyme: C85-cis-mycolate O-mycolyltransferase [Mycobacterium tuberculosis], encoded by Rv3802c
   follows step 156, 219, 157, 158, 159
219. 6-O-cis-methoxy-mycolyl-β-D-mannopyranosyl-1-phosphoheptaprenol + α,α-trehalose 6-phosphate => 6-O-cis-methoxy-mycolyl-trehalose 6-phosphate + D-mannopyranosyl-1-phosphoheptaprenol (RXN1G-808)
   enzyme: 6-O-cis-methoxy-mycolyl-β-D-mannopyranosyl-1-phosphoheptaprenol:trehalose 6-phosphate mycolyltransferase [Mycobacterium tuberculosis], encoded by lpqX (L7N5J8)
220. 6-O-cis-methoxy-mycolyl-trehalose 6-phosphate + H2O => trehalose-cis-methoxy-mono-mycolate + phosphate (EC 3.1.3.12; RXN1G-1436)
   enzyme: 6-O-cis-methoxy-mycolyl-trehalose-6-phosphate phosphohydrolase, gene not recorded (protein mycolyl-trehalose-6-phosphate phosphatase)
   enzyme: 6-O-cis-methoxy-mycolyl-trehalose-6-phosphatase [Mycobacterium tuberculosis], encoded by otsB1 (Rv2006), Rv3400
221. ATP + trehalose-cis-methoxy-mono-mycolate + H2O => ADP + trehalose-cis-methoxy-mono-mycolate [out] + phosphate + H+ (EC 7.5.2.-; RXN1G-470)
   enzyme: trehalose-cis-methoxy-mono-mycolate transport, gene not recorded
222. 2 trehalose-cis-methoxy-mono-mycolate => trehalose-cis-methoxy-di-mycolate + α,α-trehalose (EC 2.3.1.-; RXN1G-1149)
   enzyme: trehalose-cis-methoxy-mycolate:trehalose-cis-methoxy-mycolate 6-mycolyltransferase [Mycobacterium tuberculosis], encoded by fbpA (Rv3804c), fbpB (Rv1886c), fbpC (Rv0129c)
   follows step 220
223. a mycobacterial arabinogalactan + trehalose-cis-methoxy-mono-mycolate => arabinogalactan-cis-methoxy-mycolate + α,α-trehalose (EC 2.3.1.-; RXN1G-1634)
   enzyme: arabinogalactan: trehalose-cis-methoxy-mycolate mycolyltransferase [Mycobacterium tuberculosis], encoded by fbpA (Rv3804c), fbpC (Rv0129c), fbpB (Rv1886c)
   follows step 220, 221
224. 6-O-α-mycolyl-trehalose 6-phosphate + H2O => α, α'-trehalose 6-α-mycolate + phosphate (EC 3.1.3.12; RXN1G-1435)
   enzyme: 6-O-mycolyl-trehalose-6-phosphatase [Mycobacterium tuberculosis], encoded by otsB1 (Rv2006), Rv3400
   enzyme: 6-O-mycolyl-trehalose-6-phosphate phosphohydrolase, gene not recorded (protein mycolyl-trehalose-6-phosphate phosphatase)
   follows step 156
225. ATP + α, α'-trehalose 6-α-mycolate + H2O => ADP + α, α'-trehalose 6-α-mycolate [out] + phosphate + H+ (EC 7.5.2.-; RXN1G-137)
   enzyme: trehalose-mono-mycolate transport, gene not recorded
226. 2 α, α'-trehalose 6-α-mycolate => α, α'-trehalose 6,6'-bismycolate + α,α-trehalose (EC 2.3.1.122; RXN1G-874)
   enzyme: α,α-trehalose-6-mycolate:α,α-trehalose-6-mycolate 6-mycolyltransferase [Mycobacterium tuberculosis], encoded by fbpB (Rv1886c), fbpA (Rv3804c), fbpC (Rv0129c)
   enzyme: trehalose O-mycolyltransferase, gene not recorded
   follows step 224
227. 6-O-trans-methoxy-mycolyl-trehalose 6-phosphate + H2O => trehalose-trans-methoxy-mono-mycolate + phosphate (EC 3.1.3.12; RXN1G-1437)
   enzyme: 6-O-trans-methoxy-mycolyl-trehalose-6-phosphatase [Mycobacterium tuberculosis], encoded by otsB1 (Rv2006), Rv3400
   enzyme: 6-O-trans-methoxy-mycolyl-trehalose-6-phosphate phosphohydrolase, gene not recorded (protein mycolyl-trehalose-6-phosphate phosphatase)
   follows step 157
228. ATP + trehalose-trans-methoxy-mono-mycolate + H2O => ADP + trehalose-trans-methoxy-mono-mycolate [out] + phosphate + H+ (EC 7.5.2.-; RXN1G-472)
   enzyme: trehalose-trans-methoxy-mono-mycolate transport, gene not recorded
229. 2 trehalose-trans-methoxy-mono-mycolate => trehalose-trans-methoxy-di-mycolate + α,α-trehalose (EC 2.3.1.-; RXN1G-1150)
   enzyme: trehalose-trans-methoxy-mono-mycolate:trehalose-trans-methoxy-mono-mycolate 6-mycolyltransferase [Mycobacterium tuberculosis], encoded by fbpB (Rv1886c), fbpC (Rv0129c), fbpA (Rv3804c)
   follows step 227
230. 6-O-cis-keto-mycolyl-trehalose 6-phosphate + H2O => trehalose-cis-keto-mono-mycolate + phosphate (EC 3.1.3.12; RXN1G-1438)
   enzyme: 6-O-cis-keto-mycolyl-trehalose-6-phosphatase [Mycobacterium tuberculosis], encoded by otsB1 (Rv2006), Rv3400
   enzyme: 6-O-cis-keto-mycolyl-trehalose-6-phosphate phosphohydrolase, gene not recorded (protein mycolyl-trehalose-6-phosphate phosphatase)
   follows step 158
231. ATP + trehalose-cis-keto-mono-mycolate + H2O => ADP + trehalose-cis-keto-mono-mycolate [out] + phosphate + H+ (EC 7.5.2.-; RXN1G-473)
   enzyme: trehalose-cis-keto-mono-mycolate transport, gene not recorded
232. 2 trehalose-cis-keto-mono-mycolate => trehalose-cis-keto-di-mycolate + α,α-trehalose (EC 2.3.1.-; RXN1G-1151)
   enzyme: trehalose-cis-keto-mono-mycolate:trehalose-cis-keto-mono-mycolate 6-mycolyltransferase [Mycobacterium tuberculosis], encoded by fbpC (Rv0129c)
   enzyme: trehalose-cis-keto-mycolate:trehalose-cis-keto-mycolate 6-mycolyltransferase [Mycobacterium tuberculosis], encoded by fbpA (Rv3804c), fbpB (Rv1886c)
   follows step 230
233. 6-O-trans-keto-mycolyl-trehalose 6-phosphate + H2O => trehalose-trans-keto-mono-mycolate + phosphate (EC 3.1.3.12; RXN1G-1439)
   enzyme: 6-O-trans-keto-mycolyl-trehalose-6-phosphatase [Mycobacterium tuberculosis], encoded by otsB1 (Rv2006), Rv3400
   enzyme: 6-O-trans-keto-mycolyl-trehalose-6-phosphate phosphohydrolase, gene not recorded (protein mycolyl-trehalose-6-phosphate phosphatase)
   follows step 159
234. ATP + trehalose-trans-keto-mono-mycolate + H2O => ADP + trehalose-trans-keto-mono-mycolate [out] + phosphate + H+ (EC 7.5.2.-; RXN1G-474)
   enzyme: trehalose-trans-keto-mono-mycolate transport, gene not recorded
235. 2 trehalose-trans-keto-mono-mycolate => trehalose-trans-keto-di-mycolate + α,α-trehalose (EC 2.3.1.-; RXN1G-1152)
   enzyme: trehalose-trans-keto-mycolate:trehalose-trans-keto-mycolate 6-mycolyltransferase [Mycobacterium tuberculosis], encoded by fbpA (Rv3804c), fbpB (Rv1886c), fbpC (Rv0129c)
   follows step 233
236. a mycobacterial arabinogalactan + α, α'-trehalose 6-α-mycolate => a mycolyl-arabinogalactan-peptidoglycan complex + α,α-trehalose (EC 2.3.1.-; RXN1G-1633)
   enzyme: arabinogalactan: trehalose-mono-mycolate mycolyltransferase [Mycobacterium tuberculosis], encoded by fbpB (Rv1886c), fbpC (Rv0129c), fbpA (Rv3804c)
   follows step 224, 225
237. a mycobacterial arabinogalactan + trehalose-trans-methoxy-mono-mycolate => arabinogalactan-trans-methoxy-mycolate + α,α-trehalose (EC 2.3.1.-; RXN1G-1635)
   enzyme: arabinogalactan:trehalose-trans-methoxy-mono-mycolate mycolyltransferase [Mycobacterium tuberculosis], encoded by fbpC (Rv0129c), fbpA (Rv3804c), fbpB (Rv1886c)
   follows step 227, 228
238. a mycobacterial arabinogalactan + trehalose-cis-keto-mono-mycolate => arabinogalactan-cis-keto-mycolate + α,α-trehalose (EC 2.3.1.-; RXN1G-1636)
   enzyme: arabinogalactan:trehalose-cis-keto-mycolate mycolyltransferase [Mycobacterium tuberculosis], encoded by fbpB (Rv1886c), fbpA (Rv3804c), fbpC (Rv0129c)
   follows step 230, 231
239. a mycobacterial arabinogalactan + trehalose-trans-keto-mono-mycolate => arabinogalactan-trans-keto-mycolate + α,α-trehalose (EC 2.3.1.-; RXN1G-1637)
   enzyme: arabinogalactan:trehalose-trans-keto-mycolate mycolyltransferase [Mycobacterium tuberculosis], encoded by fbpA (Rv3804c), fbpC (Rv0129c), fbpB (Rv1886c)
   follows step 233, 234

Genes (45): ACC1, ACC2, jadJ, HFA1, FASN, FAS1, FAS2, fas, AT1G24360, CBR4, HSD17B8, HTD2, fabZ, enrA1, fabI, fabB, KASI, KASII, hadA, hadB, echA10, echA11, kasA, fabG1, inhA, kasB, hadC, mmaA4, mmaA1, Rv0161, cmaA2, fadD32, accD5, accD4, Rv2509, lpqX, Rv3802c, mmaA2, mmaA3, pcaA, otsB1, Rv3400, fbpA, fbpB, fbpC
